Pathway: 2-deoxy-D-ribose 1-phosphate degradation
Organism: Listeria monocytogenes serovar 1/2a (strain ATCC BAA-679 / EGD-e)

Class: Carbohydrate degradation

Sub-pathway: D-glyceraldehyde 3-phosphate and acetaldehyde from 2-deoxy-alpha-D-ribose 1-phosphate
Step 1 of 2: Phosphopentomutase, gene deoB (lmo1954), UniProt Q8Y5V1, EC 5.4.2.7
  2-deoxy-alpha-D-ribose 1-phosphate = 2-deoxy-D-ribose 5-phosphate [RHEA:27658]
  alpha-D-ribose 1-phosphate = D-ribose 5-phosphate [RHEA:18793]
  Cofactors: Mn(2+)
  Location: Cytoplasm
  Function: Isomerase that catalyzes the conversion of deoxy-ribose 1-phosphate (dRib-1-P) and ribose 1-phosphate (Rib-1-P) to deoxy-ribose 5-phosphate (dRib-5-P) and ribose 5-phosphate (Rib-5-P), respectively.
  Evidence for the pathway: by sequence model
Step 2 of 2: Deoxyribose-phosphate aldolase, gene deoC (lmo1995), UniProt Q8Y5R1, EC 4.1.2.4
  2-deoxy-D-ribose 5-phosphate = D-glyceraldehyde 3-phosphate + acetaldehyde [RHEA:12821]
  Location: Cytoplasm
  Evidence for the pathway: by sequence model
